Category: gpr110 111 113 115 116 7tm b
Organism: Homo sapiens
Source: HPMR, functional category of intercellular communication
Parent category: receptor

Members (4):
1. ADGRF2P, ADGRF3, ADGRF4, ADGRF5